EC 3.2.1.21: beta-glucosidase (BRENDA) (part 3 of 32)
Reaction: Hydrolysis of terminal, non-reducing beta-D-glucosyl residues with release of beta-D-glucose

Protein in Spodoptera frugiperda: studied in [Marana 2001, Tomassi 2010]; O61594 [Mendonca 2008]
Substrates and products in Spodoptera frugiperda: 4-methylumbelliferyl-beta-D-glucopyranoside + H2O -> 4-methylumbelliferol + beta-D-glucose [Marana 2001]; amygdalin + H2O -> beta-D-glucose + ? [Marana 2001]; cellobiose + H2O -> 2 beta-D-glucose [Marana 2001]; gentiobiose + H2O -> beta-D-glucose + ? [Marana 2001]; octyl-beta-D-glucopyranoside + H2O -> octanol + beta-D-glucose [Marana 2001]; p-nitrophenyl-beta-D-fucoopyranoside + H2O -> p-nitrophenol + beta-D-fucose [Marana 2001]; p-nitrophenyl-beta-D-galactopyranoside + H2O -> p-nitrophenol + beta-D-galactose [Marana 2001]; p-nitrophenyl-beta-D-glucopyranoside + H2O -> p-nitrophenol + beta-D-glucose [Marana 2001]; p-nitrophenyl-beta-D-xylopyranoside + H2O -> p-nitrophenol + beta-D-xylose [Marana 2001]; 4-methylumbeliferyl beta-D-glucoside + H2O -> 4-methylumbelliferol + D-glucose [Mendonca 2008]; 4-nitrophenyl beta-D-fucoside + H2O -> 4-nitrophenol + D-fucose [Mendonca 2008]; 4-nitrophenyl beta-D-galactoside + H2O -> 4-nitrophenol + D-galactose [Mendonca 2008]; 4-nitrophenyl beta-D-glucoside + H2O -> 4-nitrophenol + D-glucose [Mendonca 2008]; 4-nitrophenyl beta-D-xyloside + H2O -> 4-nitrophenol + D-xylose [Mendonca 2008]; 4-nitrophenyl beta-D-fucoside + H2O -> 4-nitrophenol + beta-D-fucose [Tomassi 2010]; 4-nitrophenyl beta-D-galactoside + H2O -> 4-nitrophenol + beta-D-galactose [Tomassi 2010]; 4-nitrophenyl beta-D-glucopyranoside + H2O -> 4-nitrophenol + D-glucopyranose [Tomassi 2010]
Inhibitors (-) in Spodoptera frugiperda: cellobiose (competitive inhibition) [Marana 2001]; cellopentaose (competitive inhibition) [Marana 2001]; cellotetraose (competitive inhibition) [Marana 2001]; cellotriose (competitive inhibition) [Marana 2001]; decyl-beta-D-glucopyranoside (competitive inhibition) [Marana 2001]; delta-gluconolactone (competitive inhibition) [Marana 2001]; heptyl-beta-D-glucopyranoside (competitive inhibition) [Marana 2001]; hexyl-beta-D-glucopyranoside (competitive inhibition) [Marana 2001]; nonyl-beta-D-glucopyranoside (competitive inhibition) [Marana 2001]; octyl-beta-D-glucopyranoside (competitive inhibition) [Marana 2001]; p-nitrophenyl-beta-D-glucopyranoside (competitive inhibition) [Marana 2001]; pentyl-beta-D-glucopyranoside (competitive inhibition) [Marana 2001]; cellobiose [Mendonca 2008]; cellopentaose [Mendonca 2008]; cellotetraose [Mendonca 2008]; cellotriose [Mendonca 2008]; heptyl beta-D-glucoside [Mendonca 2008]; hexyl beta-D-glucoside [Mendonca 2008]; methyl beta-D-glucoside [Mendonca 2008]; nonyl beta-D-glucoside [Mendonca 2008]; octyl beta-D-glucoside [Mendonca 2008]; phenyl beta-D-glucoside [Mendonca 2008]
Ki in Spodoptera frugiperda: 0.03 mM for delta-gluconolactone (vs. p-nitrophenyl-beta-D-glucopyranoside,30°C, pH 6.0) [Marana 2001]; 0.29 mM for cellotetraose (vs. 4-methylumbelliferyl-beta-D-glucopyranoside, 30°C, pH 6.0) [Marana 2001]; 0.4 mM for p-nitrophenyl-beta-D-glucopyranoside (vs. cellobiose, 30°C, pH 6.0) [Marana 2001]; 0.56 mM for cellopentaose (vs. 4-methylumbelliferyl-beta-D-glucopyranoside, 30°C, pH 6.0) [Marana 2001]; 0.85 mM for cellotriose (vs. 4-methylumbelliferyl-beta-D-glucopyranoside, 30°C, pH 6.0) [Marana 2001]; 1.4 mM for decyl-beta-D-glucopyranoside (vs. 4-methylumbelliferyl-beta-D-glucopyranoside, 30°C, pH 6.0) [Marana 2001]; 1.7 mM for nonyl-beta-D-glucopyranoside (vs. 4-methylumbelliferyl-beta-D-glucopyranoside, 30°C, pH 6.0) [Marana 2001]; 2.8 mM for cellobiose (vs. p-nitrophenyl-beta-D-glucopyranoside, 30°C, pH 6.0) [Marana 2001]; 3.1 mM for octyl-beta-D-glucopyranoside (vs. 4-methylumbelliferyl-beta-D-glucopyranoside, 30°C, pH 6.0) [Marana 2001]; 4 mM for octyl-beta-D-glucopyranoside (vs. 4-methylumbelliferyl-beta-D-glucopyranoside, 30°C, pH 6.0) [Marana 2001]; 5.9 mM for heptyl-beta-D-glucopyranoside (vs. 4-methylumbelliferyl-beta-D-glucopyranoside, 30°C, pH 6.0) [Marana 2001]; 9.8 mM for hexyl-beta-D-glucopyranoside (vs. 4-methylumbelliferyl-beta-D-glucopyranoside, 30°C, pH 6.0) [Marana 2001]; 18 mM for pentyl-beta-D-glucopyranoside (vs. 4-methylumbelliferyl-beta-D-glucopyranoside, 30°C, pH 6.0) [Marana 2001]; 0.04 mM for cellotriose (mutant K201F, 30°C, pH 6.0) [Mendonca 2008]; 0.07 mM for cellotriose (mutant E194A, 30°C, pH 6.0) [Mendonca 2008]; 0.09 mM for cellotriose (mutant M453A, 30°C, pH 6.0) [Mendonca 2008]; 0.13 mM for nonyl beta-D-glucoside (mutant K201F, 30°C, pH 6.0) [Mendonca 2008]; 0.14 mM for cellotetraose (mutant E194A, 30°C, pH 6.0) [Mendonca 2008]; 0.2 mM for cellopentaose (mutant E194A, 30°C, pH 6.0) [Mendonca 2008]; 0.2 mM for cellotetraose (wild-type, 30°C, pH 6.0) [Mendonca 2008]; 0.21 mM for cellotetraose (mutant M453A, 30°C, pH 6.0) [Mendonca 2008]; 0.22 mM for nonyl beta-D-glucoside (wild-type, 30°C, pH 6.0) [Mendonca 2008]; 0.25 mM for cellotetraose (mutant K201F, 30°C, pH 6.0) [Mendonca 2008]; 0.25 mM for cellopentaose (wild-type, 30°C, pH 6.0) [Mendonca 2008]; 0.26 mM for cellopentaose (mutant M453A, 30°C, pH 6.0) [Mendonca 2008]; 0.27 mM for cellotriose (wild-type, 30°C, pH 6.0) [Mendonca 2008]; 0.3 mM for cellopentaose (mutant K201F, 30°C, pH 6.0) [Mendonca 2008]; 0.41 mM for cellotriose (mutant K201A, 30°C, pH 6.0) [Mendonca 2008]
Ki in Spodoptera frugiperda: 0.42 mM for octyl beta-D-glucoside (mutant K201F, 30°C, pH 6.0) [Mendonca 2008]; 0.44 mM for octyl beta-D-glucoside (wild-type, 30°C, pH 6.0) [Mendonca 2008]; 0.5 mM for nonyl beta-D-glucoside (mutant M453A, 30°C, pH 6.0) [Mendonca 2008]; 0.54 mM for cellotetraose (mutant K201A, 30°C, pH 6.0) [Mendonca 2008]; 0.7 mM for heptyl beta-D-glucoside (wild-type, 30°C, pH 6.0) [Mendonca 2008]; 0.83 mM for nonyl beta-D-glucoside (mutant E194A, 30°C, pH 6.0) [Mendonca 2008]; 1.12 mM for heptyl beta-D-glucoside (mutant K201F, 30°C, pH 6.0) [Mendonca 2008]; 1.16 mM for nonyl beta-D-glucoside (mutant K201A, 30°C, pH 6.0) [Mendonca 2008]; 1.2 mM for cellobiose (mutant E194A, 30°C, pH 6.0) [Mendonca 2008]; 1.3 mM for octyl beta-D-glucoside (mutant M453A, 30°C, pH 6.0) [Mendonca 2008]; 1.49 mM for octyl beta-D-glucoside (mutant E194A, 30°C, pH 6.0) [Mendonca 2008]; 1.57 mM for hexyl beta-D-glucoside (wild-type, 30°C, pH 6.0) [Mendonca 2008]; 2 mM for cellopentaose (mutant E190A, 30°C, pH 6.0) [Mendonca 2008]; 2.3 mM for cellotriose (mutant E190A, 30°C, pH 6.0) [Mendonca 2008]; 2.3 mM for cellopentaose (mutant K201A, 30°C, pH 6.0) [Mendonca 2008]; 2.4 mM for cellotetraose (mutant E190A, 30°C, pH 6.0) [Mendonca 2008]; 2.52 mM for octyl beta-D-glucoside (mutant K201A, 30°C, pH 6.0) [Mendonca 2008]; 2.6 mM for heptyl beta-D-glucoside (mutant M453A, 30°C, pH 6.0) [Mendonca 2008]; 2.9 mM for cellobiose (wild-type, 30°C, pH 6.0) [Mendonca 2008]; 3.3 mM for hexyl beta-D-glucoside (mutant K201F, 30°C, pH 6.0) [Mendonca 2008]; 3.6 mM for heptyl beta-D-glucoside (mutant E194A, 30°C, pH 6.0) [Mendonca 2008]; 4.2 mM for heptyl beta-D-glucoside (mutant K201A, 30°C, pH 6.0) [Mendonca 2008]; 5.1 mM for methyl beta-D-glucoside (wild-type, 30°C, pH 6.0) [Mendonca 2008]; 5.2 mM for cellobiose (mutant M453A, 30°C, pH 6.0) [Mendonca 2008]; 5.6 mM for hexyl beta-D-glucoside (mutant M453A, 30°C, pH 6.0) [Mendonca 2008]; 5.7 mM for nonyl beta-D-glucoside (mutant E190Q, 30°C, pH 6.0) [Mendonca 2008]; 5.9 mM for nonyl beta-D-glucoside (mutant E190A, 30°C, pH 6.0) [Mendonca 2008]; 8 mM for methyl beta-D-glucoside (mutant E190A, 30°C, pH 6.0) [Mendonca 2008]; 8 mM for hexyl beta-D-glucoside (mutant E194A, 30°C, pH 6.0) [Mendonca 2008]; 8.6 mM for cellotriose (mutant E190Q, 30°C, pH 6.0) [Mendonca 2008]; 10 mM for hexyl beta-D-glucoside (mutant K201A, 30°C, pH 6.0) [Mendonca 2008]; 10 mM for methyl beta-D-glucoside (mutant K201F, 30°C, pH 6.0) [Mendonca 2008]; 10.1 mM for methyl beta-D-glucoside (mutant E194A, 30°C, pH 6.0) [Mendonca 2008]
Ki in Spodoptera frugiperda: 10.2 mM for methyl beta-D-glucoside (mutant M453A, 30°C, pH 6.0) [Mendonca 2008]; 10.3 mM for octyl beta-D-glucoside (mutant E190A, 30°C, pH 6.0) [Mendonca 2008]; 11 mM for octyl beta-D-glucoside (mutant E190Q, 30°C, pH 6.0) [Mendonca 2008]; 12.1 mM for methyl beta-D-glucoside (mutant E190Q, 30°C, pH 6.0) [Mendonca 2008]; 13.7 mM for cellobiose (mutant E190Q, 30°C, pH 6.0) [Mendonca 2008]; 15.6 mM for methyl beta-D-glucoside (mutant K201A, 30°C, pH 6.0) [Mendonca 2008]; 16.2 mM for cellopentaose (mutant E190Q, 30°C, pH 6.0) [Mendonca 2008]; 17 mM for cellobiose (mutant E190A, 30°C, pH 6.0) [Mendonca 2008]; 19.6 mM for cellotetraose (mutant E190Q, 30°C, pH 6.0) [Mendonca 2008]; 21 mM for heptyl beta-D-glucoside (mutant E190A, 30°C, pH 6.0) [Mendonca 2008]; 21.8 mM for heptyl beta-D-glucoside (mutant E190Q, 30°C, pH 6.0) [Mendonca 2008]; 30 mM for phenyl beta-D-glucoside (mutant E190A, 30°C, pH 6.0) [Mendonca 2008]; 30 mM for cellobiose (mutant K201F, 30°C, pH 6.0) [Mendonca 2008]; 32 mM for hexyl beta-D-glucoside (mutant E190A, 30°C, pH 6.0) [Mendonca 2008]; 36 mM for phenyl beta-D-glucoside (mutant E194A, 30°C, pH 6.0) [Mendonca 2008]; 44.9 mM for hexyl beta-D-glucoside (mutant E190Q, 30°C, pH 6.0) [Mendonca 2008]; 48 mM for phenyl beta-D-glucoside (mutant K201F, 30°C, pH 6.0) [Mendonca 2008]; 49 mM for phenyl beta-D-glucoside (wild-type, 30°C, pH 6.0) [Mendonca 2008]; 52 mM for phenyl beta-D-glucoside (mutant M453A, 30°C, pH 6.0) [Mendonca 2008]; 74 mM for phenyl beta-D-glucoside (mutant K201A, 30°C, pH 6.0) [Mendonca 2008]; 78 mM for phenyl beta-D-glucoside (mutant E190Q, 30°C, pH 6.0) [Mendonca 2008]; 81 mM for cellobiose (mutant K201A, 30°C, pH 6.0) [Mendonca 2008]
KM in Spodoptera frugiperda: 0.47 mM for p-nitrophenyl-beta-D-glucopyranoside (30°C, pH 6.0) [Marana 2001]; 0.52 mM for p-nitrophenyl-beta-D-xylopyranoside (30°C, pH 6.0) [Marana 2001]; 0.6 mM for amygdalin (30°C, pH 6.0) [Marana 2001]; 0.74 mM for gentiobiose (30°C, pH 6.0) [Marana 2001]; 0.8 mM for p-nitrophenyl-beta-D-fucopyranoside (30°C, pH 6.0) [Marana 2001]; 2.1 mM for p-nitrophenyl-beta-D-galactopyranoside (30°C, pH 6.0) [Marana 2001]; 2.3 mM for 4-methylumbelliferyl-beta-D-glucopyranoside (30°C, pH 6.0) [Marana 2001]; 2.7 mM for cellobiose (30°C, pH 6.0) [Marana 2001]; 4 mM for octyl-beta-D-glucopyranoside (30°C, pH 6.0) [Marana 2001]; 0.08 mM for 4-methylumbeliferyl beta-D-glucoside (mutant K201F, 30°C, pH 6.0) [Mendonca 2008]; 0.38 mM for 4-nitrophenyl beta-D-fucoside (mutant E194A, 30°C, pH 6.0) [Mendonca 2008]; 0.59 mM for 4-nitrophenyl beta-D-fucoside (mutant E190A, 30°C, pH 6.0) [Mendonca 2008]; 0.62 mM for 4-nitrophenyl beta-D-fucoside (mutant K201F, 30°C, pH 6.0) [Mendonca 2008]; 0.65 mM for 4-nitrophenyl beta-D-fucoside (mutant M453A, 30°C, pH 6.0) [Mendonca 2008]; 0.66 mM for 4-nitrophenyl beta-D-fucoside (mutant K201F, 30°C, pH 6.0) [Mendonca 2008]; 0.67 mM for 4-nitrophenyl beta-D-fucoside (wild-type, 30°C, pH 6.0) [Mendonca 2008]; 0.71 mM for 4-nitrophenyl beta-D-fucoside (mutant K201A, 30°C, pH 6.0) [Mendonca 2008]; 0.9 mM for 4-nitrophenyl beta-D-glucoside (wild-type, 30°C, pH 6.0) [Mendonca 2008]; 1.04 mM for 4-nitrophenyl beta-D-xyloside (mutant K201F, 30°C, pH 6.0) [Mendonca 2008]; 1.05 mM for 4-nitrophenyl beta-D-glucoside (mutant E190A, 30°C, pH 6.0) [Mendonca 2008]; 1.2 mM for 4-nitrophenyl beta-D-glucoside (mutant E194A, 30°C, pH 6.0) [Mendonca 2008]; 1.2 mM for 4-nitrophenyl beta-D-glucoside (mutant K201F, 30°C, pH 6.0) [Mendonca 2008]; 1.26 mM for 4-nitrophenyl beta-D-glucoside (mutant M453A, 30°C, pH 6.0) [Mendonca 2008]; 1.56 mM for 4-nitrophenyl beta-D-xyloside (wild-type, 30°C, pH 6.0) [Mendonca 2008]; 1.7 mM for 4-methylumbeliferyl beta-D-glucoside (mutant M453A, 30°C, pH 6.0) [Mendonca 2008]; 2.1 mM for 4-nitrophenyl beta-D-glucoside (mutant E190Q, 30°C, pH 6.0) [Mendonca 2008]; 2.3 mM for 4-methylumbeliferyl beta-D-glucoside (wild-type, 30°C, pH 6.0) [Mendonca 2008]; 2.4 mM for 4-nitrophenyl beta-D-xyloside (mutant K201A, 30°C, pH 6.0) [Mendonca 2008]; 2.6 mM for 4-methylumbeliferyl beta-D-glucoside (mutant E194A, 30°C, pH 6.0) [Mendonca 2008]; 2.6 mM for 4-nitrophenyl beta-D-glucoside (mutant K201A, 30°C, pH 6.0) [Mendonca 2008]
KM in Spodoptera frugiperda: 2.6 mM for 4-methylumbeliferyl beta-D-glucoside (mutant K201A, 30°C, pH 6.0) [Mendonca 2008]; 2.9 mM for 4-nitrophenyl beta-D-galactoside (wild-type, 30°C, pH 6.0) [Mendonca 2008]; 3.6 mM for 4-nitrophenyl beta-D-xyloside (mutant M453A, 30°C, pH 6.0) [Mendonca 2008]; 4.4 mM for 4-nitrophenyl beta-D-galactoside (mutant M453A, 30°C, pH 6.0) [Mendonca 2008]; 4.7 mM for 4-nitrophenyl beta-D-xyloside (mutant E190Q, 30°C, pH 6.0) [Mendonca 2008]; 4.9 mM for 4-nitrophenyl beta-D-xyloside (mutant E190A, 30°C, pH 6.0) [Mendonca 2008]; 4.9 mM for 4-nitrophenyl beta-D-xyloside (mutant E194A, 30°C, pH 6.0) [Mendonca 2008]; 4.9 mM for 4-nitrophenyl beta-D-galactoside (mutant K201A, 30°C, pH 6.0) [Mendonca 2008]; 6.2 mM for 4-methylumbeliferyl beta-D-glucoside (mutant E190Q, 30°C, pH 6.0) [Mendonca 2008]; 6.2 mM for 4-nitrophenyl beta-D-galactoside (mutant K201F, 30°C, pH 6.0) [Mendonca 2008]; 6.3 mM for 4-methylumbeliferyl beta-D-glucoside (mutant E190A, 30°C, pH 6.0) [Mendonca 2008]; 8.2 mM for 4-nitrophenyl beta-D-galactoside (mutant E190A, 30°C, pH 6.0) [Mendonca 2008]; 9 mM for 4-nitrophenyl beta-D-galactoside (mutant E194A, 30°C, pH 6.0) [Mendonca 2008]; 9.9 mM for 4-nitrophenyl beta-D-galactoside (mutant E190Q, 30°C, pH 6.0) [Mendonca 2008]; 0.11 mM for 4-nitrophenyl-beta-D-galactoside (mutant enzyme Q39N/E451S, at 30°C) [Tomassi 2010]; 0.22 mM for 4-nitrophenyl-beta-D-galactoside (mutant enzyme Q39E/E451A, at 30°C) [Tomassi 2010]; 0.26 mM for 4-nitrophenyl-beta-D-fucoside (mutant enzyme Q39N, at 30°C) [Tomassi 2010]; 0.38 mM for 4-nitrophenyl-beta-D-galactoside (mutant enzyme Q39E/E451S, at 30°C) [Tomassi 2010]; 0.49 mM for 4-nitrophenyl-beta-D-fucoside (wild type enzyme, at 30°C) [Tomassi 2010]; 0.5 mM for 4-nitrophenyl-beta-D-galactoside (mutant enzyme E451A, at 30°C) [Tomassi 2010]; 0.68 mM for 4-nitrophenyl-beta-D-fucoside (mutant enzyme E451S, at 30°C) [Tomassi 2010]; 1.5 mM for 4-nitrophenyl-beta-D-galactoside (mutant enzyme Q39N, at 30°C) [Tomassi 2010]; 1.53 mM for 4-nitrophenyl-beta-D-fucoside (mutant enzyme E451A, at 30°C) [Tomassi 2010]; 1.7 mM for 4-nitrophenyl-beta-D-galactoside (mutant enzyme E451S, at 30°C) [Tomassi 2010]; 2 mM for 4-nitrophenyl-beta-D-galactoside (wild type enzyme, at 30°C) [Tomassi 2010]; 2.2 mM for 4-nitrophenyl-beta-D-fucoside (mutant enzyme Q39N/E451S, at 30°C) [Tomassi 2010]; 2.3 mM for 4-nitrophenyl-beta-D-fucoside (mutant enzyme Q39E, at 30°C) [Tomassi 2010]; 2.3 mM for 4-nitrophenyl-beta-D-fucoside (mutant enzyme Q39E/E451S, at 30°C) [Tomassi 2010]
KM in Spodoptera frugiperda: 2.7 mM for 4-nitrophenyl-beta-D-fucoside (mutant enzyme Q39E/E451A, at 30°C) [Tomassi 2010]; 2.8 mM for 4-nitrophenyl-beta-D-galactoside (mutant enzyme Q39E, at 30°C) [Tomassi 2010]
kcat in Spodoptera frugiperda: 0.01 s-1 for p-nitrophenyl-beta-D-xylopyranoside (30°C, pH 6.0) [Marana 2001]; 0.06 s-1 for octyl-beta-D-glucopyranoside (30°C, pH 6.0) [Marana 2001]; 0.17 s-1 for p-nitrophenyl-beta-D-galactopyranoside (30°C, pH 6.0) [Marana 2001]; 0.32 s-1 for amygdalin (30°C, pH 6.0) [Marana 2001]; 0.5 s-1 for cellobiose (30°C, pH 6.0) [Marana 2001]; 0.56 s-1 for p-nitrophenyl-beta-D-glucopyranoside (30°C, pH 6.0) [Marana 2001]; 0.6 s-1 for gentiobiose (30°C, pH 6.0) [Marana 2001]; 1.73 s-1 for 4-methylumbelliferyl-beta-D-glucopyranoside (30°C, pH 6.0) [Marana 2001]; 2.4 s-1 for p-nitrophenyl-beta-D-fucopyranoside (30°C, pH 6.0) [Marana 2001]; 0.00188 s-1 for 4-nitrophenyl beta-D-xyloside (mutant E190A, 30°C, pH 6.0) [Mendonca 2008]; 0.0073 s-1 for 4-nitrophenyl beta-D-xyloside (mutant K201A, 30°C, pH 6.0) [Mendonca 2008]; 0.0127 s-1 for 4-nitrophenyl beta-D-xyloside (mutant E194A, 30°C, pH 6.0) [Mendonca 2008]; 0.02 s-1 for 4-methylumbeliferyl beta-D-glucoside (mutant E190A, 30°C, pH 6.0) [Mendonca 2008]; 0.0211 s-1 for 4-nitrophenyl beta-D-xyloside (mutant E190Q, 30°C, pH 6.0) [Mendonca 2008]; 0.0238 s-1 for 4-nitrophenyl beta-D-xyloside (mutant M453A, 30°C, pH 6.0) [Mendonca 2008]; 0.0302 s-1 for 4-nitrophenyl beta-D-xyloside (wild-type, 30°C, pH 6.0) [Mendonca 2008]; 0.032 s-1 for 4-methylumbeliferyl beta-D-glucoside (mutant K201A, 30°C, pH 6.0) [Mendonca 2008]; 0.058 s-1 for 4-nitrophenyl beta-D-galactoside (mutant K201A, 30°C, pH 6.0) [Mendonca 2008]; 0.072 s-1 for 4-nitrophenyl beta-D-galactoside (mutant E190A, 30°C, pH 6.0) [Mendonca 2008]; 0.089 s-1 for 4-nitrophenyl beta-D-xyloside (mutant K201F, 30°C, pH 6.0) [Mendonca 2008]; 0.114 s-1 for 4-methylumbeliferyl beta-D-glucoside (mutant E190Q, 30°C, pH 6.0) [Mendonca 2008]; 0.153 s-1 for 4-nitrophenyl beta-D-galactoside (mutant E190Q, 30°C, pH 6.0) [Mendonca 2008]; 0.174 s-1 for 4-nitrophenyl beta-D-galactoside (mutant M453A, 30°C, pH 6.0) [Mendonca 2008]; 0.189 s-1 for 4-nitrophenyl beta-D-galactoside (mutant E194A, 30°C, pH 6.0) [Mendonca 2008]; 0.231 s-1 for 4-methylumbeliferyl beta-D-glucoside (wild-type, 30°C, pH 6.0) [Mendonca 2008]; 0.2674 s-1 for 4-methylumbeliferyl beta-D-glucoside (mutant E194A, 30°C, pH 6.0) [Mendonca 2008]; 0.269 s-1 for 4-nitrophenyl beta-D-galactoside (wild-type, 30°C, pH 6.0) [Mendonca 2008]; 0.348 s-1 for 4-nitrophenyl beta-D-fucoside (mutant E190A, 30°C, pH 6.0) [Mendonca 2008]; 0.56 s-1 for 4-nitrophenyl beta-D-glucoside (mutant E194A, 30°C, pH 6.0) [Mendonca 2008]
kcat in Spodoptera frugiperda: 0.59 s-1 for 4-nitrophenyl beta-D-glucoside (mutant E190A, 30°C, pH 6.0) [Mendonca 2008]; 0.62 s-1 for 4-methylumbeliferyl beta-D-glucoside (mutant M453A, 30°C, pH 6.0) [Mendonca 2008]; 0.65 s-1 for 4-nitrophenyl beta-D-glucoside (mutant E190Q, 30°C, pH 6.0) [Mendonca 2008]; 0.66 s-1 for 4-nitrophenyl beta-D-glucoside (mutant K201A, 30°C, pH 6.0) [Mendonca 2008]; 0.668 s-1 for 4-nitrophenyl beta-D-fucoside (mutant K201F, 30°C, pH 6.0) [Mendonca 2008]; 0.98 s-1 for 4-nitrophenyl beta-D-fucoside (mutant E194A, 30°C, pH 6.0) [Mendonca 2008]; 1.32 s-1 for 4-methylumbeliferyl beta-D-glucoside (mutant K201F, 30°C, pH 6.0) [Mendonca 2008]; 1.52 s-1 for 4-nitrophenyl beta-D-glucoside (mutant M453A, 30°C, pH 6.0) [Mendonca 2008]; 2.26 s-1 for 4-nitrophenyl beta-D-glucoside (wild-type, 30°C, pH 6.0) [Mendonca 2008]; 2.43 s-1 for 4-nitrophenyl beta-D-fucoside (mutant K201A, 30°C, pH 6.0) [Mendonca 2008]; 4 s-1 for 4-nitrophenyl beta-D-glucoside (mutant K201F, 30°C, pH 6.0) [Mendonca 2008]; 4.03 s-1 for 4-nitrophenyl beta-D-galactoside (mutant K201F, 30°C, pH 6.0) [Mendonca 2008]; 4.15 s-1 for 4-nitrophenyl beta-D-fucoside (mutant M453A, 30°C, pH 6.0) [Mendonca 2008]; 7.14 s-1 for 4-nitrophenyl beta-D-fucoside (wild-type, 30°C, pH 6.0) [Mendonca 2008]; 8.9 s-1 for 4-nitrophenyl beta-D-fucoside (mutant K201F, 30°C, pH 6.0) [Mendonca 2008]; 0.000285 s-1 for 4-nitrophenyl-beta-D-galactoside (mutant enzyme E451A, at 30°C) [Tomassi 2010]; 0.00038 s-1 for 4-nitrophenyl-beta-D-galactoside (mutant enzyme Q39N, at 30°C) [Tomassi 2010]; 0.0004 s-1 for 4-nitrophenyl-beta-D-fucoside (mutant enzyme Q39N/E451S, at 30°C) [Tomassi 2010]; 0.00053 s-1 for 4-nitrophenyl-beta-D-fucoside (mutant enzyme E451S, at 30°C) [Tomassi 2010]; 0.0006 s-1 for 4-nitrophenyl-beta-D-galactoside (mutant enzyme Q39N/E451S, at 30°C) [Tomassi 2010]; 0.00061 s-1 for 4-nitrophenyl-beta-D-fucoside (mutant enzyme E451A, at 30°C) [Tomassi 2010]; 0.00093 s-1 for 4-nitrophenyl-beta-D-galactoside (mutant enzyme E451S, at 30°C) [Tomassi 2010]; 0.0036 s-1 for 4-nitrophenyl-beta-D-galactoside (mutant enzyme Q39E/E451A, at 30°C) [Tomassi 2010]; 0.0065 s-1 for 4-nitrophenyl-beta-D-galactoside (mutant enzyme Q39E/E451S, at 30°C) [Tomassi 2010]; 0.022 s-1 for 4-nitrophenyl-beta-D-fucoside (mutant enzyme Q39N, at 30°C) [Tomassi 2010]; 0.0236 s-1 for 4-nitrophenyl-beta-D-fucoside (mutant enzyme Q39E/E451A, at 30°C) [Tomassi 2010]; 0.0342 s-1 for 4-nitrophenyl-beta-D-fucoside (mutant enzyme Q39E/E451S, at 30°C) [Tomassi 2010]
kcat in Spodoptera frugiperda: 0.0377 s-1 for 4-nitrophenyl-beta-D-galactoside (mutant enzyme Q39E, at 30°C) [Tomassi 2010]; 0.35 s-1 for 4-nitrophenyl-beta-D-galactoside (wild type enzyme, at 30°C) [Tomassi 2010]; 1.49 s-1 for 4-nitrophenyl-beta-D-fucoside (mutant enzyme Q39E, at 30°C) [Tomassi 2010]; 3.3 s-1 for 4-nitrophenyl-beta-D-fucoside (wild type enzyme, at 30°C) [Tomassi 2010]
kcat/KM in Spodoptera frugiperda: 0.00018 mM-1 s-1 for 4-nitrophenyl-beta-D-fucoside (mutant enzyme Q39N/E451S, at 30°C) [Tomassi 2010]; 0.00025 mM-1 s-1 for 4-nitrophenyl-beta-D-galactoside (mutant enzyme Q39N, at 30°C) [Tomassi 2010]; 0.00053 mM-1 s-1 for 4-nitrophenyl-beta-D-galactoside (mutant enzyme E451S, at 30°C) [Tomassi 2010]; 0.00057 mM-1 s-1 for 4-nitrophenyl-beta-D-galactoside (mutant enzyme E451A, at 30°C) [Tomassi 2010]; 0.0039 mM-1 s-1 for 4-nitrophenyl-beta-D-fucoside (mutant enzyme E451A, at 30°C) [Tomassi 2010]; 0.005 mM-1 s-1 for 4-nitrophenyl-beta-D-galactoside (mutant enzyme Q39N/E451S, at 30°C) [Tomassi 2010]; 0.0087 mM-1 s-1 for 4-nitrophenyl-beta-D-fucoside (mutant enzyme Q39E/E451A, at 30°C) [Tomassi 2010]; 0.0134 mM-1 s-1 for 4-nitrophenyl-beta-D-galactoside (mutant enzyme Q39E, at 30°C) [Tomassi 2010]; 0.014 mM-1 s-1 for 4-nitrophenyl-beta-D-fucoside (mutant enzyme Q39E/E451S, at 30°C) [Tomassi 2010]; 0.016 mM-1 s-1 for 4-nitrophenyl-beta-D-galactoside (mutant enzyme Q39E/E451A, at 30°C) [Tomassi 2010]; 0.017 mM-1 s-1 for 4-nitrophenyl-beta-D-galactoside (mutant enzyme Q39E/E451S, at 30°C) [Tomassi 2010]; 0.027 mM-1 s-1 for 4-nitrophenyl-beta-D-fucoside (mutant enzyme E451S, at 30°C) [Tomassi 2010]; 0.084 mM-1 s-1 for 4-nitrophenyl-beta-D-fucoside (mutant enzyme Q39N, at 30°C) [Tomassi 2010]; 0.17 mM-1 s-1 for 4-nitrophenyl-beta-D-galactoside (wild type enzyme, at 30°C) [Tomassi 2010]; 0.64 mM-1 s-1 for 4-nitrophenyl-beta-D-fucoside (mutant enzyme Q39E, at 30°C) [Tomassi 2010]; 6.7 mM-1 s-1 for 4-nitrophenyl-beta-D-fucoside (wild type enzyme, at 30°C) [Tomassi 2010]
Source tissue in Spodoptera frugiperda: midgut [Marana 2001]
Variants in Spodoptera frugiperda: E190Q (mutant construcuted for analysis of the relative contribution of the residue to specificity and catalysis. E190 favors the binding of the initial portion of alkyl-type aglycones) [Mendonca 2008]; E194A (mutant construcuted for analysis of the relative contribution of the residue to specificity and catalysis. E190 favors the binding of the initial portion of alkyl-type aglycones) [Mendonca 2008]; K201A (mutant construcuted for analysis of the relative contribution of the residue to specificity and catalysis. K201 is relevant for binding of D-glucose units) [Mendonca 2008]; K201F (mutant construcuted for analysis of the relative contribution of the residue to specificity and catalysis. K201 is relevant for binding of D-glucose units) [Mendonca 2008]; M453A (mutant construcuted for analysis of the relative contribution of the residue to specificity and catalysis. M453 favors the binding of the second D-glucose unit of oligosaccharidic aglycones) [Mendonca 2008]; E451A (the double mutant shows decreased activity compared to the wild type enzyme) [Tomassi 2010]; E451S (the double mutant shows decreased activity compared to the wild type enzyme) [Tomassi 2010]; Q39E (the double mutant shows decreased activity compared to the wild type enzyme) [Tomassi 2010]; Q39E/E451A (the double mutant shows decreased activity compared to the wild type enzyme) [Tomassi 2010]; Q39E/E451S (the double mutant shows decreased activity compared to the wild type enzyme) [Tomassi 2010]; Q39N (the double mutant shows decreased activity compared to the wild type enzyme) [Tomassi 2010]; Q39N/E451S (the double mutant shows decreased activity compared to the wild type enzyme) [Tomassi 2010]
Cloning in Spodoptera frugiperda: expressed in Escherichia coli BL21(DE3) cells [Tomassi 2010]
Purification in Spodoptera frugiperda: HisTrap column chromatography [Tomassi 2010]
Names used in Spodoptera frugiperda: betagly [Tomassi 2010]

Protein in Thermoascus aurantiacus: studied in [Shepherd 1988, De Palma-Fernandez 2002, Leite 2007, Tong 1980, Beeumen 2001, Hu 2018]; IMI216529 [Parry 2001]; bgl2 (Q4U4W7) (gene bgl2) [Hong 2006]; bgl2 (Q4U4W7) [Yan 2013]; bgl1 (Q0ZUL0) [Hong 2007b]
Reaction and mechanism in Thermoascus aurantiacus: celloheptaose + 6 H2O = 7 beta-D-glucose (the conserved Asp287 is the potential nucleophile in the catalytic center) [Hong 2006]
Natural substrates and products in Thermoascus aurantiacus: xylan + H2O -> beta-D-glucose + ? [Shepherd 1988]; an important enzyme of the cellulolytic complex necessary for the complete degrading of cellulose [Leite 2007]
Substrates and products in Thermoascus aurantiacus: 4-nitrophenyl beta-D-glucopyranoside + H2O -> 4-nitrophenol + D-glucopyranose [Shepherd 1988, Tong 1980]; 4-methylumbelliferyl-beta-D-cellobiose + H2O -> 4-methylumbelliferyl-beta-D-glucopyranoside + beta-D-glucose [Parry 2001]; 4-methylumbelliferyl-beta-D-glucopyranoside + H2O -> 4-methylumbelliferol + beta-D-glucose [Parry 2001]; arbutin + H2O -> beta-D-glucose + ? [Parry 2001]; beta-beta-trehalose + H2O -> beta-D-glucose [Parry 2001]; cellobiose + H2O -> 2 beta-D-glucose [Parry 2001, Hong 2006]; cellobiose + methanol -> methyl-beta-D-glucopyranoside + beta-D-glucose (25% methanol, transglycosylation activity) [Parry 2001]; CM-cellulose + H2O -> CM-cellulose + beta-D-glucose [Parry 2001]; esculin + H2O -> beta-D-glucose + ? [Parry 2001]; gentiobiose + H2O -> 2 beta-D-glucose [Parry 2001]; laminarin + H2O -> laminarioligosaccharides + D-glucose (100times lower activity than with cellobiose) [Parry 2001]; methyl-beta-D-glucopyranoside + H2O -> methanol + beta-D-glucopyranose [Parry 2001]; n-octyl-beta-D-glucopyranoside + H2O -> n-octanol + beta-D-glucose [Parry 2001]; o-nitrophenyl-beta-D-glucopyranoside + H2O -> o-nitrophenol + beta-D-glucose [Parry 2001]; p-nitrophenyl-beta-D-glucopyranoside + H2O -> p-nitrophenol + beta-D-glucose [Parry 2001, De Palma-Fernandez 2002]; salicin + H2O -> beta-D-glucose + ? [Parry 2001]; sophorose + H2O -> 2 beta-D-glucose [Parry 2001]; 2-nitrophenyl beta-D-glucopyranoside + H2O -> 2-nitrophenol + beta-D-glucose [Hong 2006]; 4-nitrophenyl beta-D-cellobioside + 2 H2O -> 4-nitrophenol + 2 beta-D-glucose [Hong 2006]; 4-nitrophenyl beta-D-glucopyranoside + H2O -> 4-nitrophenol + beta-D-glucose [Hong 2006]; 4-nitrophenyl beta-D-xylopyranoside + H2O -> 4-nitrophenol + beta-D-xylose [Hong 2006]; cellooligosaccharides + H2O -> beta-D-glucose [Hong 2006]; the recombinant enzyme BGLII has both beta-glucosidase and beta-xylosidase activity and shows transglycosylation activity with 4-nitrophenyl-beta-D-glucopyranoside as a donor and with various alcohols as acceptors, overview, no activity with carboxymethylcellulose [Hong 2006]; 4-nitrophenyl beta-cellobioside + 2 H2O -> 4-nitrophenol + 2 D-glucose [Hong 2007b]; 4-nitrophenyl beta-D-glucopyranoside + H2O -> 4-nitrophenol + D-glucose [Hong 2007b]; 4-nitrophenyl beta-D-xylopyranoside + H2O -> 4-nitrophenol + D-xylose [Hong 2007b]; cellobiose + H2O -> 2 D-glucose [Hong 2007b, Beeumen 2001]; 2-nitrophenyl beta-D-glucoside + H2O -> 2-nitrophenol + D-glucose [Beeumen 2001]
Substrates and products in Thermoascus aurantiacus: 4-nitrophenyl beta-D-glucoside + H2O -> 4-nitrophenol + D-glucose [Beeumen 2001]; beta-beta-trehalose + H2O -> 2 D-glucose [Beeumen 2001]; gentiobiose + H2O -> 2 D-glucose [Beeumen 2001]; enzyme hydrolyses aryl and alkyl beta-D-glucosides and cello-oligosaccharides, and is specific for substrates with a beta-glycosidic linkage. The hydroxy groups at positions 2, 4 and 6 of a glucose residue at the non-reducing end of a disaccharide are essential for catalysis. Enzyme releases one glucose unit at a time from the non-reducing end of cello-oligosaccharides, and the rate of hydrolysis decreases with an increase in chain length. The enzyme catalyses the synthesis of methyl, ethyl and propyl beta-D-glucosides in the presence of methanol, ethanol and propan-2-ol respectively with either glucose or cellobiose, cellobiose is preferred [Beeumen 2001]; n-octyl beta-D-glucoside + H2O -> n-octanol + D-glucose [Beeumen 2001]; sophorose + H2O -> 2 D-glucose [Beeumen 2001]; 4-nitrophenyl beta-D-glucoside + H2O -> 4-nitrophenol + beta-D-glucose [Hu 2018]; daidzin + H2O -> daidzein + D-glucose [Hu 2018]; genistin + H2O -> genistein + D-glucose [Hu 2018]; glycitin + H2O -> glycitin aglycone + D-glucose [Hu 2018]
Metals and ions in Thermoascus aurantiacus: Ca2+ (slight stimulation) [De Palma-Fernandez 2002]
Activators (+) in Thermoascus aurantiacus: ethanol (30%, 40% activation) [Parry 2001]; methanol (30%, 30% activation) [Parry 2001]; propan-2-ol (concentrations below 50%, activation) [Parry 2001]; 2-butanol (3fold activation) [Hong 2006]; 2-Methyl-1-pentanol (addition of 20% v/v n-octanol results in a higher activity of 4-nitrophenyl-beta-D-glucopyranoside hydrolysis, and activation of transglycosylation activity, overview) [Hong 2006]; 2-methyl-2-pentanol (addition of 20% v/v n-octanol results in a higher activity of 4-nitrophenyl-beta-D-glucopyranoside hydrolysis, and activation of transglycosylation activity, overview) [Hong 2006]; 2-propanol (9fold activation) [Hong 2006]; 3-methyl-1-pentanol (addition of 20% v/v n-octanol results in an over 40fold higher activity of 4-nitrophenyl-beta-D-glucopyranoside hydrolysis, and activation of transglycosylation activity, overview) [Hong 2006]; 4-Methyl-1-pentanol (addition of 20% v/v n-octanol results in a higher activity of 4-nitrophenyl-beta-D-glucopyranoside hydrolysis, and activation of transglycosylation activity, overview) [Hong 2006]; acetone (hydrolysis activity is enhanced in the presence of non-acceptor type organic solvents such as hexane, cyclohexane, diethylether, and acetone) [Hong 2006]; allyl alcohol (6.7fold activation) [Hong 2006]; Cyclohexane (hydrolysis activity is enhanced in the presence of non-acceptor type organic solvents such as hexane, cyclohexane, diethyl ether, and acetone) [Hong 2006]; diethylether (hydrolysis activity is enhanced in the presence of non-acceptor type organic solvents such as hexane, cyclohexane, diethylether, and acetone) [Hong 2006]; DMSO (1.6fold activation) [Hong 2006]; ethanol (high enzyme activation at 20-30%) [Hong 2006]; hexane (hydrolysis activity is enhanced in the presence of non-acceptor type organic solvents such as hexane, cyclohexane, diethyl ether, and acetone) [Hong 2006]; methanol (high enzyme activation at 20-30%) [Hong 2006]; the hydrophobic linker region in BGLII is required for activation by organic solvents [Hong 2006]; n-butanol (14fold activation) [Hong 2006]; n-Heptanol (addition of 20% v/v n-octanol results in an over 40fold higher activity of 4-nitrophenyl-beta-D-glucopyranoside hydrolysis, and activation of transglycosylation activity, overview) [Hong 2006]; n-Hexanol (addition of 20% v/v n-octanol results in an over 40fold higher activity of 4-nitrophenyl-beta-D-glucopyranoside hydrolysis, and activation of transglycosylation activity, overview) [Hong 2006]
Activators (+) in Thermoascus aurantiacus: n-Octanol (addition of 20% v/v n-octanol results in a 54fold higher activity of 4-nitrophenyl-beta-D-glucopyranoside hydrolysis, and activation of transglycosylation activity, overview) [Hong 2006]; n-Pentanol (23fold activation) [Hong 2006]; n-Propanol (9.3fold activation) [Hong 2006]; Triton X-100 (4.5fold activation) [Hong 2006]; Tween 20 (5.5fold activation) [Hong 2006]; Tween 80 (3.6fold activation) [Hong 2006]
Inhibitors (-) in Thermoascus aurantiacus: beta-D-glucose [Parry 2001]; D-delta-gluconolactone [Parry 2001]; ethanol (inhibition above 50% concentration) [Parry 2001]; methanol (inhibition above 50% concentration) [Parry 2001]; propan-2-ol (inhibition above 50% concentration, 50% inhibition at 90%-100% propan-2-ol) [Parry 2001]; AgNO3 (100 mM, 69% inhibition; 100 mM, 90% inhibition) [De Palma-Fernandez 2002]; CoCl2 (100 mM, 54% inhibition) [De Palma-Fernandez 2002]; CuSO4 (100 mM, 48% inhibition; 100 mM, 66% inhibition) [De Palma-Fernandez 2002]; FeCl3 (100 mM, 59% inhibition) [De Palma-Fernandez 2002]; HgCl2 (100 mM, 53% inhibition; 100 mM, 64% inhibition) [De Palma-Fernandez 2002]; KCl (100 mM, 54% inhibition) [De Palma-Fernandez 2002]; MgSO4 (100 mM, 44% inhibition) [De Palma-Fernandez 2002]; D-glucose (50% inhibition at 1.39 M) [Hong 2006]; D-delta-gluconolactone (competitive) [Beeumen 2001]; D-glucose (competitive) [Beeumen 2001]
Ki in Thermoascus aurantiacus: 0.0083 mM for D-delta-gluconolactone (60°C, pH 4.5) [Parry 2001]; 0.29 mM for beta-D-glucose (60°C, pH 4.5) [Parry 2001]; 300 mM for D-glucose (pH 5.0, 50°C, recombinant enzyme) [Hong 2006]; 0.0083 mM for D-delta-gluconolactone (pH 5, 50°C) [Beeumen 2001]; 0.29 mM for D-glucose (pH 5, 50°C) [Beeumen 2001]
KM in Thermoascus aurantiacus: 0.52 mM for 4-nitrophenyl-beta-D-glucopyranoside [Shepherd 1988]; 1.17 mM for p-nitrophenyl-beta-D-glucopyranoside (80°C, pH 4.5) [De Palma-Fernandez 2002]; 1.38 mM for p-nitrophenyl-beta-D-glucopyranoside (75°C, pH 4.0) [De Palma-Fernandez 2002]; 0.02 mM for 4-nitrophenyl-beta-D-glucopyranoside (pH 5.0, 50°C, recombinant enzyme) [Hong 2006]; kinetics and thermodynamics [Leite 2007]; 0.52 mM for 4-nitrophenyl beta-D-glucopyranoside (pH 5.0, 70°C) [Tong 1980]; 0.24 mM for 4-nitrophenyl beta-D-glucopyranoside (pH 5.0, 40°C) [Hong 2007b]; 0.37 mM for 4-nitrophenyl beta-cellobioside (pH 5.0, 40°C) [Hong 2007b]; 1.25 mM for cellobiose (pH 5.0, 40°C) [Hong 2007b]; 3.25 mM for 4-nitrophenyl beta-D-xylopyranoside (pH 5.0, 40°C) [Hong 2007b]; 0.114 mM for 4-nitrophenyl beta-D-glucoside (pH 5, 50°C) [Beeumen 2001]; 0.21 mM for gentiobiose (pH 5, 50°C) [Beeumen 2001]; 0.25 mM for 2-Nitrophenyl beta-D-glucoside (pH 5, 50°C) [Beeumen 2001]; 0.272 mM for n-octyl beta-D-glucoside (pH 5, 50°C) [Beeumen 2001]; 0.434 mM for beta-beta-trehalose (pH 5, 50°C) [Beeumen 2001]; 0.637 mM for cellobiose (pH 5, 50°C) [Beeumen 2001]; 1.34 mM for sophorose (pH 5, 50°C) [Beeumen 2001]; 0.2 mM for 4-nitrophenyl beta-D-glucoside (immobilized enzyme, at pH 5.0 and 37°C) [Hu 2018]; 0.2 mM for daidzin (immobilized enzyme, at pH 5.0 and 37°C) [Hu 2018]; 0.4 mM for genistin (immobilized enzyme, at pH 5.0 and 37°C) [Hu 2018]; 0.5 mM for genistin (free enzyme, at pH 5.0 and 37°C) [Hu 2018]; 0.6 mM for glycitin (immobilized enzyme, at pH 5.0 and 37°C) [Hu 2018]; 0.7 mM for glycitin (free enzyme, at pH 5.0 and 37°C) [Hu 2018]; 1 mM for 4-nitrophenyl beta-D-glucoside (free enzyme, at pH 5.0 and 37°C) [Hu 2018]; 1.1 mM for daidzin (free enzyme, at pH 5.0 and 37°C) [Hu 2018]

References:
[Shepherd 1988] Shepherd, M.G.; Cole, A.L.; Tong, C.C. Cellulases from Thermoascus aurantiacus (1988), Methods Enzymol., 160, 300-307.
[Parry 2001] Parry, N.J.; Beever, D.E.; Owen, E.; Vandenberghe, I.; Van Beeumen, J.; Bhat, M.K. Biochemical characterization and mechanism of action of a thermostable beta-glucosidase purified from Thermoascus aurantiacus (2001), Biochem. J., 353, 117-127.
[Marana 2001] Marana, S.R.; Jacobs-Lorena, M.; Terra, W.R.; Ferreira, C. Amino acid residues involved in substrate binding and catalysis in an insect digestive beta-glycosidase (2001), Biochim. Biophys. Acta, 1545, 41-52.
[De Palma-Fernandez 2002] De Palma-Fernandez, E.R.; Gomes, E.; Da Silva, R. Purification and characterization of two beta-glucosidases from the thermophilic fungus Thermoascus aurantiacus (2002), Folia Microbiol. (Praha), 47, 685-690.
[Hong 2006] Hong, J.; Tamaki, H.; Kumagai, H. Unusual hydrophobic linker region of beta-glucosidase (BGLII) from Thermoascus aurantiacus is required for hyper-activation by organic solvents (2006), Appl. Microbiol. Biotechnol., 73, 80-88.
[Leite 2007] Leite, R.S.; Gomes, E.; da Silva, R. Characterization and comparison of thermostability of purified beta-glucosidases from a mesophilic Aureobasidium pullulans and a thermophilic Thermoascus aurantiacus (2007), Process Biochem., 42, 1101-1106.
[Mendonca 2008] Mendonca, L.M.; Marana, S.R. The role in the substrate specificity and catalysis of residues forming the substrate aglycone-binding site of a beta-glycosidase (2008), FEBS J., 275, 2536-2547.
[Tomassi 2010] Tomassi, M.; Rozenfeld, J.; Gonçalves, L.; Marana, S. Characterization of the interdependency between residues that bind the substrate in a beta-glycosidase (2010), Braz. J. Med. Biol. Res., 43, 8-12.
[Yan 2013] Yan, S.; Wu, G. Prediction of optimal pH in hydrolytic reaction of beta-glucosidase (2013), Appl. Biochem. Biotechnol., 169, 1884-1894.
[Tong 1980] Tong, C.C.; Cole, A.L.; Shepherd, M.G. Purification and properties of the cellulases from the thermophilic fungus Thermoascus aurantiacus (1980), Biochem. J., 191, 83-94.
[Hong 2007b] Hong, J.; Tamaki, H.; Kumagai, H. Cloning and functional expression of thermostable beta-glucosidase gene from Thermoascus aurantiacus (2007), Appl. Microbiol. Biotechnol., 73, 1331-1339 .
[Beeumen 2001] Beeumen, J.; Bhat, M.K. Biochemical characterization and mechanism of action of a thermostable beta-glucosidase purified from Thermoascus aurantiacus (2001), Biochem. J., 353, 117-127 .
[Hu 2018] Hu, S.; Wang, D.; Hong, J. A simple method for beta-glucosidase immobilization and its application in soybean isoflavone glycosides hydrolysis (2018), Biotechnol. Bioprocess Eng., 23, 39-48 .